Cysteine sulfinic acid decarboxylase (CSAD) is the terminal enzyme in the taurine biosynthetic pathway
Running the Stop Sign: Readthrough of a Premature UAG Termination Signal in the Translation of a Zebrafish (Danio rerio) Taurine Biosynthetic Enzyme. Mary E. M. Larkin, et al. Mar Drugs. 2017 Jun;15(6):162. PMC5484112, F1

Cysteine sulfinic acid decarboxylase (CSAD) is the terminal enzyme in the taurine biosynthetic pathway. (Modified from Vitvitsky et al []).
